2,2',4,4'-tetrahydroxybenzophenone
organism not stated, Comparative Toxicogenomics Database, MeSH C035476

Effects on cell and tissue processes:
- 2,2',4,4'-tetrahydroxybenzophenone results in increased positive regulation of intracellular estrogen receptor signaling pathway (PMID 30192161)
